Taurine biosynthesis in Homo sapiens (Human)

Class: Organosulfur biosynthesis

Sub-pathway: hypotaurine from L-cysteine
Step 1 of 2: Cysteine dioxygenase type 1, gene CDO1, UniProt Q16878, EC 1.13.11.20
  L-cysteine + O2 => 3-sulfino-L-alanine + H(+) [RHEA:20441] PMID:17135237
  Cofactors: Fe(2+), Ni(2+), Zn(2+)
  Function: Rate-limiting enzyme of the cysteine catabolic process to taurine, which catalyzes the oxidation of cysteine to cysteine sulfinic acid with addition of molecular dioxygen.
  Evidence for the pathway: experimental (PMID:17135237)
Step 2 of 2: Cysteine sulfinic acid decarboxylase, gene CSAD, UniProt Q9Y600, EC 4.1.1.29, 4.1.1.11
  L-aspartate + H(+) = beta-alanine + CO2 [RHEA:19497]
  3-sulfino-L-alanine + H(+) = hypotaurine + CO2 [RHEA:16877]
  L-cysteate + H(+) = taurine + CO2 [RHEA:25221]
  Cofactors: pyridoxal 5'-phosphate
  Function: Catalyzes the decarboxylation of L-aspartate, 3-sulfino-L-alanine (cysteine sulfinic acid), and L-cysteate to beta-alanine, hypotaurine and taurine, respectively. The preferred substrate is 3-sulfino-L-alanine. Does not exhibit any decarboxylation activity toward glutamate.
